An enzyme

Reaction:
4-aminobutanoate + 2-oxoglutarate = succinate semialdehyde + L-glutamate

Reactions in KEGG:
beta-Alanine + 2-Oxoglutarate <=> 3-Oxopropanoate + L-Glutamate (R00908)
4-Aminobutanoate + 2-Oxoglutarate <=> Succinate semialdehyde + L-Glutamate (R01648)

Substrates:
4-aminobutanoate; 2-oxoglutarate

Products:
succinate semialdehyde; L-glutamate

Pathways:
Alanine, aspartate and glutamate metabolism (map00250)
beta-Alanine metabolism (map00410)
Propanoate metabolism (map00640)
Butanoate metabolism (map00650)
Metabolic pathways (map01100)
Microbial metabolism in diverse environments (map01120)

The enzyme described above: 4-aminobutyrate---2-oxoglutarate transaminase
EC 2.6.1.19
Class: Transferases > Transferring nitrogenous groups > Transaminases
Systematic name: 4-aminobutanoate:2-oxoglutarate aminotransferase
Also called: beta-alanine-oxoglutarate transaminase; aminobutyrate aminotransferase (ambiguous); beta-alanine aminotransferase; beta-alanine-oxoglutarate aminotransferase; gamma-aminobutyrate aminotransaminase (ambiguous); gamma-aminobutyrate transaminase (ambiguous); gamma-aminobutyrate-alpha-ketoglutarate aminotransferase; gamma-aminobutyrate-alpha-ketoglutarate transaminase; gamma-aminobutyrate:alpha-oxoglutarate aminotransferase; gamma-aminobutyric acid aminotransferase (ambiguous); gamma-aminobutyric acid transaminase (ambiguous); gamma-aminobutyric acid-alpha-ketoglutarate transaminase; gamma-aminobutyric acid-alpha-ketoglutaric acid aminotransferase; gamma-aminobutyric acid-2-oxoglutarate transaminase; gamma-aminobutyric transaminase (ambiguous); 4-aminobutyrate aminotransferase (ambiguous); 4-aminobutyrate-2-ketoglutarate aminotransferase; 4-aminobutyrate-2-oxoglutarate aminotransferase; 4-aminobutyrate-2-oxoglutarate transaminase; 4-aminobutyric acid 2-ketoglutaric acid aminotransferase; 4-aminobutyric acid aminotransferase (ambiguous); aminobutyrate transaminase (ambiguous); GABA aminotransferase (ambiguous); GABA transaminase (ambiguous); GABA transferase (ambiguous); GABA-alpha-ketoglutarate aminotransferase; GABA-alpha-ketoglutarate transaminase; GABA-alpha-ketoglutaric acid transaminase; GABA-alpha-oxoglutarate aminotransferase; GABA-2-oxoglutarate aminotransferase; GABA-2-oxoglutarate transaminase; GABA-oxoglutarate aminotransferase; GABA-oxoglutarate transaminase; glutamate-succinic semialdehyde transaminase; GabT

Comment:
Requires pyridoxal phosphate. Some preparations also act on beta-alanine, 5-aminopentanoate and (R,S)-3-amino-2-methylpropanoate. cf. EC 2.6.1.120, beta-alanine---2-oxoglutarate transaminase.

Orthologs:
4-aminobutyrate aminotransferase (puuE, K00823): E. coli puuE
4-aminobutyrate aminotransferase / (S)-3-amino-2-methylpropionate transaminase (ABAT, K13524): human ABAT; budding yeast UGA1
5-aminovalerate/4-aminobutyrate aminotransferase (davT, gabT, K14268)
4-aminobutyrate aminotransferase / (S)-3-amino-2-methylpropionate transaminase / 5-aminovalerate transaminase (gabT, K07250): E. coli gabT

History:
EC 2.6.1.19 created 1965, modified 1982, modified 2012, modified 2021

References:
SCOTT EM and JAKOBY WB. Soluble gamma-aminobutyric-glutamic transaminase from Pseudomonas fluorescens. J Biol Chem 234:932-6 (1959) PMID:13654294
AURICH H. [On the beta-alanine-alpha-ketoglutarate transaminase from Neurospora crassa.] Hoppe Seylers Z Physiol Chem 326:25-33 (1961) PMID:13863304
Schousboe A et al. Purification and characterization of the 4-aminobutyrate--2,ketoglutarate transaminase from mouse brain. Biochemistry 12:2868-73 (1973) PMID:4719123
Bartsch K et al. Molecular analysis of two genes of the Escherichia coli gab cluster: nucleotide sequence of the glutamate:succinic semialdehyde transaminase gene (gabT) and characterization of the succinic semialdehyde dehydrogenase gene (gabD). J Bacteriol 172:7035-42 (1990) PMID:2254272
